Network: Hypoxanthine oxidation
KEGG network element N00888, Homo sapiens
Type: Reference

Definition:
Hypoxanthine -- XDH -> Urate

Steps:
1) Hypoxanthine is converted or moved to Urate by XDH.

Metabolites:
* Hypoxanthine (C00262)
* Urate (C00366)

Genes:
* XDH; xanthine dehydrogenase (GeneID 7498)

Network maps:
* Molybdenum cofactor biosynthesis (nt06025)

Pathways:
* Purine metabolism (hsa00230)
